microRNA: hsa-miR-215-5p
Species: Homo sapiens
Database: DIANA-TarBase

Experimentally supported targets (33):
OBSCN, DPYSL2, EHBP1, RB1CC1, NUDT3, COX16, PCDH1, PRNP, PRKAR1A, CEMIP2, ZNF267, UTP25, TFRC, FNDC3B, PARK7, PNP, ALCAM, ELP2, UBA52, IDS, LRRC1, FOCAD, TRIM2, STOM, MAP3K13,
DIS3L, DICER1, CLINT1, RNF213, MDN1, ERLIN2, ZBTB41, AMMECR1
